PRSS53 (Homo sapiens): relations recorded in Comparative Toxicogenomics Database

PRSS53 is affected by 4,4'-sulfonyldiphenol [PMID 27685785]; BKM120 [PMID 36139627]; benzo[a]pyrene [PMID 32234424]; bisphenol A [PMID 27685785, 30816183, 32156529, 32528016, 35192832]; lead(0) [PMID 19921347]; nickel atom [PMID 25583101]; sodium arsenite [PMID 29301061]; sotorasib [PMID 36139627]; trametinib [PMID 36139627].